2-(2,4-dichlorophenoxy)propanoate degradation: steps and enzymes across species

Class: Xenobiotic degradation. Curated in 2 organisms.

Members:
- (R)-phenoxypropionate/alpha-ketoglutarate-dioxygenase (EC 1.14.11.44), 2 proteins: (R)-2-(4-chloro-2-methylphenoxy)propanoate + 2-oxoglutarate + O2 = 2-methyl-4-chlorophenol + pyruvate + succinate + CO2; (R)-(2,4-dichlorophenoxy)propanoate + 2-oxoglutarate + O2 = 2,4-dichlorophenol + pyruvate + succinate + CO2
- (S)-phenoxypropionate/alpha-ketoglutarate-dioxygenase (EC 1.14.11.43), 2 proteins: (S)-2-(4-chloro-2-methylphenoxy)propanoate + 2-oxoglutarate + O2 = 2-methyl-4-chlorophenol + pyruvate + succinate + CO2; (S)-(2,4-dichlorophenoxy)propanoate + 2-oxoglutarate + O2 = 2,4-dichlorophenol + pyruvate + succinate + CO2
- Chlorocatechol 1,2-dioxygenase 2 (EC 1.13.11.-), 1 protein: 3,5-dichlorocatechol + O2 = (2E,4E)-2,4-dichloromuconate + 2 H(+); 3-chlorocatechol + O2 = (2E,4Z)-2-chloromuconate + 2 H(+); 3,4-dichlorocatechol + O2 = (2Z,4Z)-2,3-dichloromuconate + 2 H(+); 3,6-dichlorocatechol + O2 = (2E,4E)-2,5-dichloromuconate + H(+); 3,4,6-trichlorocatechol + O2 = (2Z,4E)-2,3,5-trichloromuconate + H(+)
- Chlorocatechol 1,2-dioxygenase 1 (EC 1.13.11.-), 1 protein: 3,5-dichlorocatechol + O2 = (2E,4E)-2,4-dichloromuconate + 2 H(+); 3-chlorocatechol + O2 = (2E,4Z)-2-chloromuconate + 2 H(+); 3,4-dichlorocatechol + O2 = (2Z,4Z)-2,3-dichloromuconate + 2 H(+); 3,6-dichlorocatechol + O2 = (2E,4E)-2,5-dichloromuconate + H(+); 3,4,6-trichlorocatechol + O2 = (2Z,4E)-2,3,5-trichloromuconate + H(+)
